Compound: Phenylmercury acetate
KEGG compound C11151

Properties:
- Formula: C8H8HgO2
- Exact mass: 338.0231
- Mol weight: 336.74

Classification:
- Pesticides > Pesticides > Fungicides > Others

Comment:
- Same as: D05464

Cross-references:
- CAS: 62-38-4
- PubChem: 13333
- ChEBI: 27684
- J-GLOBAL: J2.347G
